ChiR - Thermotogales
Thermotogales, RegPrecise 3

Biological process: Chitobiose utilization
Effector: Chitobiose
Regulator family: ROK
Regulator type: Transcription factor
Regulation mode: repressor
Genomes: Thermotoga sp. RQ2 (7 genes); Thermotoga maritima MSB8 (7 genes); Thermotoga neapolitana DSM 4359 (8 genes); Thermotoga petrophila RKU-1 (7 genes); Thermosipho melanesiensis BI429 (7 genes); Thermotoga lettingae TMO (5 genes); Thermosipho africanus TCF52B (7 genes); Thermotoga naphthophila RKU-10 (3 genes)
Most common sites: AAGTTGTTTGCGGCATGCAACTA, AAGTTGTTTGCAGCATGCAACTA, TAGTTGCTTGCAACACGCAACTA, TAGTTGATTGAAGCAATCAACTA, TAGTTGCAGTATGCAAGCAACTA, TAGTTGATTGAAACAACCAACTA

Regulated gene orthologs, most conserved first:
- chiR (Regulator of chitobiose utilization ChiR, ROK family): 8 of 8 genomes (TRQ2_0118, TM0808, CTN_1770, Tpet_0120, Tmel_0688, Tlet_0036, THA_1058, Tnap_0121)
- cbsA (Beta-hexosaminidase (EC 3.2.1.52)): 8 of 8 genomes (TRQ2_0117, TM0809, CTN_1769, Tpet_0119, Tmel_0689, Tlet_0035, THA_1059, Tnap_0120)
- nagB (Glucosamine-6-phosphate deaminase [isomerizing], alternative (EC 3.5.99.6)): 6 of 8 genomes (TRQ2_0113, TM0813, CTN_1764, Tpet_0115, Tmel_0693, THA_1063)
- chiE (Predicted chitobiose ABC transport system, sugar-binding protein): 5 of 8 genomes (TRQ2_0116, TM0810, CTN_1767, Tpet_0118, Tnap_0119)
- chiF (Predicted chitobiose ABC transport system, permease protein 1): 4 of 8 genomes (TRQ2_0115, TM0811, CTN_1766, Tpet_0117)
- chiG (Predicted chitobiose ABC transport system, permease protein 2): 4 of 8 genomes (TRQ2_0114, TM0812, CTN_1765, Tpet_0116)
- nagA (N-acetylglucosamine-6-phosphate deacetylase (EC 3.5.1.25)): 4 of 8 genomes (TRQ2_0112, TM0814, CTN_1763, Tpet_0114)
- chiX (Predicted chitobiose ABC transport system II, sugar-binding protein): 3 of 8 genomes (Tmel_0690, Tlet_0034, THA_1060)
- chiY (Predicted chitobiose ABC transport system II, permease protein 1): 3 of 8 genomes (Tmel_0691, Tlet_0033, THA_1061)
- chiZ (Predicted chitobiose ABC transport system, permease protein 2): 3 of 8 genomes (Tmel_0692, Tlet_0032, THA_1062)
